A biochemical reaction

Equation:
Carbamoyl phosphate + L-Aspartate <=> Orthophosphate + N-Carbamoyl-L-aspartate

Compounds:
  Orthophosphate (C00009, H3PO4)
  L-Aspartate (C00049, C4H7NO4)
  Carbamoyl phosphate (C00169, CH4NO5P)
  N-Carbamoyl-L-aspartate (C00438, C5H8N2O5)

Substrate-product pairs:
  L-Aspartate / N-Carbamoyl-L-aspartate (RC00064)
  Carbamoyl phosphate / N-Carbamoyl-L-aspartate (RC02850)

Pathways:
  Pyrimidine metabolism (map00240)
  Alanine, aspartate and glutamate metabolism (map00250)
  Metabolic pathways (map01100)
  Biosynthesis of cofactors (map01240)

Modules:
  De novo pyrimidine biosynthesis, glutamine (+ PRPP) => UMP (M00051)

This reaction is carbamoyl-phosphate:L-aspartate carbamoyltransferase.
KEGG reaction R01397

Enzymes:
  aspartate carbamoyltransferase (EC 2.1.3.2)

Orthologs:
  aspartate carbamoyltransferase (pyrBI, K00608)
  aspartate carbamoyltransferase catalytic subunit (pyrB, PYR2, K00609): Arabidopsis PYRB; E. coli pyrB
  aspartate carbamoyltransferase regulatory subunit (pyrI, K00610): E. coli pyrI
  carbamoyl-phosphate synthase / aspartate carbamoyltransferase / dihydroorotase (CAD, K11540): human CAD
  carbamoyl-phosphate synthase / aspartate carbamoyltransferase (URA2, K11541): budding yeast URA2

Cross-references:
  RHEA: 20016
